# glycosyltransferase
KEGG ortholog K15964
Symbol: mtmGI
EC: 2.4.1.-

Reactions catalysed:
- Premithramycin A3 + dTDP-D-olivose <=> 3A-Deolivosylpremithramycin B + dTDP (R09351)

Pathways:
- Biosynthesis of type II polyketide products (map01057)
- Metabolic pathways (map01100)
- Biosynthesis of secondary metabolites (map01110)

Modules:
- Mithramycin biosynthesis, 4-demethylpremithramycinone => mithramycin (M00782)

Functional classification:
- KEGG Orthology (KO) > Brite Hierarchies > Protein families: metabolism > Polyketide biosynthesis proteins
- Polyketide biosynthesis proteins > Polyketide tailoring proteins > Glycosyltransferase

Cross-references:
- CAZy: GT1

References:
- Nur-e-Alam M et al. Elucidation of the glycosylation sequence of mithramycin biosynthesis: isolation of 3A-deolivosylpremithramycin B and its conversion to premithramycin B by glycosyltransferase MtmGII. Chembiochem 6:632-6 (2005) doi:10.1002/cbic.200400309
- Fernandez E et al. Identification of two genes from Streptomyces argillaceus encoding glycosyltransferases involved in transfer of a disaccharide during biosynthesis of the antitumor drug mithramycin. J Bacteriol 180:4929-37 (1998) PMID:9733697
